Wnt signaling pathway
Signaling from the Adherens Junction. Abbye E. McEwen, et al. Subcell Biochem. ;60:171-196. PMC4031758, Fig. 8.2

Wnt signaling pathway. In the absence of Wnt (left), cytosolic β-catenin is continually phosphorylated by casein kinase 1α (CK1) and glycogen synthase kinase 3β (GSK3β) within an Axin1 scaffold complex. This phosphorylation allows β-catenin to be recognized by a specific E3 ligase (βTrCP, not shown), which catalyzes the ubiquitylation and rapid degradation of β-catenin. The adenomatous polyposis coli (APC) tumor suppressor participates in the phospho-destruction of β-catenin by antagonizing β-catenin de-phosphorylation by phosphatases. During Wnt activation (right), GSK3β activity is inhibited directly by Lrp5/6, which allows β-catenin to accumulate, enter the nucleus, interact with LEF/TCF family members and promote transcription

Possible Homo sapiens genes, matched automatically to the figure's text: LRP6, LRP5, APC, GSK3B, CTNNB1
